A compound

## Properties
Formula: C38H50N6O5. CH4SO3
Exact mass: 766.3724
Mol weight: 766.95

## Pathways
Bile secretion (map04976)

Name of this compound: Saquinavir mesylate
KEGG compound C12560
Also called: Saquinavir mesilate

## Comment
Same as: D01160

## Cross-references
CAS: 149845-06-7
PubChem: 582950
ChEBI: 32121
J-GLOBAL: J943.253A
